Relations of Homo sapiens FSTL1 in Comparative Toxicogenomics Database, through Pathway Commons
Gene-to-gene relations here were derived automatically, often by joining two papers through a shared chemical. They need not mean that one gene acts on the other.

FSTL1 has its expression controlled by INS [PMID 28628672]; NOG [PMID 27188386]; PPARA [PMID 19710929]; TGFB1 [PMID 30165855].
FSTL1 is affected by 17beta-estradiol [PMID 30165855]; 3,4-dichloroaniline [PMID 24172598]; 3-isobutyl-1-methyl-7H-xanthine [PMID 28628672]; 4,4'-sulfonyldiphenol [PMID 31601247, 34186270]; 5-aza-2'-deoxycytidine [PMID 19194470]; Bisphenol B [PMID 34186270]; CGP 52608 [PMID 28238834]; Copper [PMID 24690739]; Cuprizon [PMID 34122009]; N(alpha)-methyl-L-tryptophan [PMID 31054353]; Rosiglitazone [PMID 25572481]; aflatoxin B1 [PMID 22484513, 27153756]; all-trans-retinoic acid [PMID 23724009]; aristolochic acid A [PMID 33212167]; atrazine [PMID 22378314, 25929836]; azoxystrobin [PMID 33512557]; benzo[a]pyrene diol epoxide I [PMID 20382639]; beta-naphthoflavone [PMID 32858204]; bisphenol A [PMID 28628672, 29275510, 30816183, 31601247, 32528016, 34186270 and 1 more]; bisphenol F [PMID 34186270]; cisplatin [PMID 27392435]; clozapine [PMID 34122009]; cobalt dichloride [PMID 22079246]; cyclosporin A [PMID 20106945, 27989131]; deguelin [PMID 33512557].
FSTL1 is affected by dexamethasone [PMID 28628672]; disulfiram [PMID 24690739]; diuron [PMID 24172598]; dorsomorphin [PMID 27188386]; doxorubicin [PMID 29803840]; entinostat [PMID 26272509, 27188386]; ethanol [PMID 29432896]; fonofos [PMID 22847954]; fulvestrant [PMID 31601247]; indometacin [PMID 28628672]; methylmercury chloride [PMID 28001369]; paracetamol [PMID 29067470, 33387578]; parathion [PMID 22847954]; perfluorooctanoic acid [PMID 25868421]; phenobarbital [PMID 19159669]; phenylmercury acetate [PMID 26272509, 27188386]; picoxystrobin [PMID 33512557]; pirinixic acid [PMID 19710929]; rotenone [PMID 28374803, 33512557]; sodium arsenite [PMID 18812580, 34032870]; sunitinib [PMID 31533062]; temozolomide [PMID 31758290]; terbufos [PMID 22847954]; trichostatin A [PMID 24935251]; valproic acid [PMID 21427059, 23179753, 25979313, 27188386, 28001369, 29154799].
FSTL1 is affected by zoledronic acid [PMID 24714768].
FSTL1 is in a complex with RORA.